Reaction: PMF (MNXM01) [side 1] + alpha-D-galactose (MNXM1364486) [side 1] = PMF (MNXM01) [side 2] + alpha-D-galactose (MNXM1364486) [side 2]
Mass and charge balanced. Transport between compartments.
Compounds:
- PMF (MNXM01; mnx:PMF), H, charge 1, SMILES [H+]
- alpha-D-galactose (MNXM1364486; chebi:28061), C6H12O6, charge 0, SMILES OC[C@H]1O[C@H](O)[C@H](O)[C@@H](O)[C@H]1O

The same reaction in each source database:
- ModelSEED: H+ [outside] + alpha-D-Galactose [outside] = H+ [inside] + alpha-D-Galactose [inside]

Names: TRANS-RXNAVI-26524.ce.brachyexp.ALPHA-D-GALACTOSE_ALPHA-D-GALACTOSE

Source identifiers: ModelSEED rxn29540
MetaNetX MNXR197692
